Rela: innate immunity interactions
Curated in InnateDB. Organism: Mus musculus.

- CSF3 interacts with Rela (physical association; CSF3 dna). electrophoretic mobility supershift assay, T cell, spleen, PMID 11418664
- Cd80 interacts with Rela (physical association; Cd80 dna). chromatin immunoprecipitation assay, dendritic cell, bone marrow, PMID 21119111
- Complex of 3 interactors (other modification; Nos2 dna). enzymatic reaction, macrophage, ascites, PMID 10356322
- Complex of 3 interactors (physical association). 3d-structure, PMID 10906335
- Complex of 3 interactors (physical association). coimmunoprecipitation, fibroblast, embryonic fibroblast cell line, PMID 14636585
- Complex of 3 interactors (physical association). electrophoretic mobility supershift assay, fibroblast, embryonic fibroblast cell line, PMID 11342638
- Complex of 3 interactors (physical association; Ccl2 dna). electrophoretic mobility supershift assay, mesangial cell, renal glomerulus, PMID 17507908; chromatin immunoprecipitation assays, mesangial cell, renal glomerulus, PMID 17507908; electrophoretic mobility supershift assay, fibroblast, embryonic fibroblast cell line, PMID 7799939; chromatin immunoprecipitation assays, fibroblast, embryonic fibroblast cell line, PMID 12682245; unspecified method, PMID 9916692; chromatin immunoprecipitation assay, astrocyte, spinal cord, PMID 20404154; chromatin immunoprecipitation assay, PMID 20685965; chromatin immunoprecipitation assay, enterocyte, small intestine, PMID 21825016
- Complex of 3 interactors (physical association; Il15 dna). electrophoretic mobility supershift assay, fibroblast, connective tissue, PMID 10906187
- Complex of 3 interactors (physical association; Myc dna). electrophoretic mobility supershift assay, mammary gland, PMID 16260626
- Complex of 3 interactors (physical association; Nfkbia dna). chromatin immunoprecipitation assay, PMID 20685965
- Complex of 3 interactors (physical association; Nos2 dna). electrophoretic mobility supershift assay, microglial cell, PMID 18586011
- Complex of 3 interactors (physical interaction; Nos2 dna). electrophoretic mobility supershift assay, macrophage, ascites, PMID 10356322
- Complex of 3 interactors (transcriptional regulation; Hamp dna). electrophoretic mobility supershift assay, macrophage, ascites, PMID 19652026
- Complex of 3 interactors (transcriptional regulation; Tnf dna). chromatin immunoprecipitation assay, PMID 20685965
- Complex of 4 interactors (other modification; Nos2 dna). electrophoretic mobility supershift assay, macrophage, ascites, PMID 10356322
- Complex of 4 interactors (physical association). anti bait coimmunoprecipitation, myenteric plexus, PMID 23994200
- Complex of 4 interactors (physical association). coimmunoprecipitation, fibroblast, embryonic fibroblast cell line, PMID 14636585
- Complex of 4 interactors (physical association; Il23a dna). electrophoretic mobility supershift assay, macrophage, ascites, PMID 19592489
- Complex of 4 interactors (physical interaction; Nos2 dna). electrophoretic mobility supershift assay, macrophage, ascites, PMID 10356322
- Complex of 4 interactors (transcriptional regulation; Rela as stimulator, Crebbp as stimulator). chromatin immunoprecipitation assays, macrophage, PMID 16143103
- Cryab interacts with Rela (physical association). anti bait coimmunoprecipitation, brain, PMID 26251254
- EHMT1 physically interacts with Rela (physical interaction). protein array, PMID 21131967; pull down, PMID 21131967; anti bait coimmunoprecipitation, PMID 21131967; isothermal titration calorimetry, PMID 21131967
- FOS interacts with Rela (physical association). pull down, macrophage, ascites, PMID 19285436
- Fgf10 interacts with Rela (physical association; Fgf10 dna). chromatin immunoprecipitation assay, mesenchymal cell, lung, PMID 20861353; chromatin immunoprecipitation assay, mesenchymal cell, lung, PMID 23558680
- IRF1 physically interacts with Rela (physical interaction). coimmunoprecipitation, fibroblast, kidney cell line, PMID 11399519
- Il2 interacts with Rela (physical association; Il2 dna). chromatin immunoprecipitation assay, T cell, spleen, PMID 23578476
- Il2 interacts with Rela (transcriptional regulation; Il2 dna). chromatin immunoprecipitation assay, T-helper 1 cell, PMID 16275766
- Methylation reaction involving SETD6 and Rela (methylation reaction; SETD6 as enzyme, Rela as enzyme target). methyltransferase radiometric assay, PMID 21131967; enzymatic study, PMID 21131967
- NFKBIE physically interacts with Rela (physical interaction; NFKBIE dna). coimmunoprecipitation, pre-B cell, pre-B-lymphocyte, PMID 9135156
- NR0B2 interacts with Rela (physical association). anti bait coimmunoprecipitation, macrophage, ascites, PMID 21725320
- Nfkb1 interacts with Rela (physical association). two hybrid, PMID 9556555; electrophoretic mobility supershift assay, macrophage, ascites, PMID 19531803
- Nfkb2 interacts with Rela (physical association). coimmunoprecipitation, embryonic fibroblast cell line, PMID 18025196; affinity chromatography technology, PMID 18362156
- Nr0b2 interacts with Rela (physical association). anti bait coimmunoprecipitation, macrophage, ascites, PMID 21725320; affinity chromatography technology, PMID 21725320
- Rela interacts with Atp2a2 (physical association; Atp2a2 dna). chromatin immunoprecipitation assay, cardiac muscle cell, cardiac muscle, PMID 25712896
- Rela interacts with Bcl2 (physical association; Bcl2 dna). chromatin immunoprecipitation assays, B cell, spleen, PMID 16982684; chromatin immunoprecipitation assay, mononuclear cell, bone marrow, PMID 21813505; chromatin immunoprecipitation assay, common myeloid progenitor, bone marrow, PMID 18987666; chromatin immunoprecipitation assay, T cell, spleen, PMID 23578476
- Rela interacts with Birc3 (physical association). chromatin immunoprecipitation assay, B cell, bone marrow, PMID 25362179
- Rela interacts with Birc5 (physical association). chromatin immunoprecipitation assay, B cell, bone marrow, PMID 25362179
- Rela interacts with Bmp2k (physical association; Bmp2k dna). chromatin immunoprecipitation assay, macrophage, bone marrow, PMID 23932714
- Rela interacts with Ccl20 (physical association; Ccl20 dna). chromatin immunoprecipitation assay, enterocyte, small intestine, PMID 21825016
- Rela interacts with Ccl5 (physical association; Ccl5 dna). electrophoretic mobility supershift assay, macrophage, ascites, PMID 16707500; unspecified method, PMID 10926836; electrophoretic mobility supershift assay, fibroblast, embryonic fibroblast cell line, PMID 10926836; chromatin immunoprecipitation assay, monocyte, ascites, PMID 22388040
- Rela interacts with Ccl9 (physical association; Ccl9 dna). chromatin immunoprecipitation assay, mast cell, liver, PMID 18772140
- Rela interacts with Ccnb1 (physical association). chromatin immunoprecipitation assay, B cell, bone marrow, PMID 25362179
- Rela interacts with Ccnd1 (physical association; Ccnd1 dna). unspecified method, PMID 15755876; chromatin immunoprecipitation assay, fibroblast, embryonic fibroblast cell line, PMID 21131967
- Rela interacts with Cd40 (physical association). electrophoretic mobility supershift assay, macrophage, ascites, PMID 11751910; unspecified method, PMID 11751910; chromatin immunoprecipitation assays, dendritic cell, bone marrow, PMID 17660512
- Rela interacts with Cd40 (physical association; Cd40 dna). electrophoretic mobility supershift assay, macrophage, ascites, PMID 11751910; unspecified method, PMID 11751910; chromatin immunoprecipitation assays, dendritic cell, bone marrow, PMID 17660512
- Rela interacts with Cd86 (physical association; Cd86 dna). chromatin immunoprecipitation assay, dendritic cell, bone marrow, PMID 21119111
- Rela interacts with Cdc20 (physical association). chromatin immunoprecipitation assay, B cell, bone marrow, PMID 25362179
- Rela interacts with Chuk (physical association; Chuk dna). chromatin immunoprecipitation assays, macrophage, ascites, PMID 19721002
- Rela interacts with Csf1 (physical association; Csf1 dna). chromatin immunoprecipitation assay, enterocyte, small intestine, PMID 21825016
- Rela interacts with Csf3 (physical association; Csf3 dna). chromatin immunoprecipitation assay, macrophage, ascites, PMID 18952897
- Rela interacts with Cxcl1 (physical association; Cxcl1 dna). chromatin immunoprecipitation assay, peritoneal macrophage, peritoneal cavity, PMID 20534538
- Rela interacts with Cxcl10 (physical association; Cxcl10 dna). chromatin immunoprecipitation assay, macrophage, bone marrow, PMID 23932714
- Rela interacts with Cxcl2 (physical association; Cxcl2 dna). chromatin immunoprecipitation assay, enterocyte, small intestine, PMID 21825016
- Rela interacts with E2f1 (physical association). anti bait coimmunoprecipitation, peritoneal macrophage, peritoneum, PMID 22095712
- Rela interacts with EHMT1 (physical association). anti tag coimmunoprecipitation, epithelial cell, embryonic kidney cell line, PMID 21131967
- Rela interacts with Enpp2 (physical association; Enpp2 dna). chromatin immunoprecipitation assay, dendritic cell, PMID 15930494
- Rela interacts with Fosb (physical association; Fosb dna). chromatin immunoprecipitation assay, macrophage, bone marrow, PMID 23932714
- Rela interacts with Glrx (physical association; Glrx dna). chromatin immunoprecipitation assay, macrophage, ascites, PMID 21762778
- Rela interacts with Gm14005 (physical association; Gm14005 dna). chromatin immunoprecipitation assay, macrophage, bone marrow, PMID 23932714
- Rela interacts with Hdac2 (physical association). coimmunoprecipitation, mesangial cell, renal glomerulus, PMID 12138131
- Rela interacts with Heatr6 (physical association; Heatr6 dna). chromatin immunoprecipitation assay, macrophage, bone marrow, PMID 23932714
- Rela interacts with Hif1a (physical association; Hif1a dna). chromatin immunoprecipitation assay, macrophage, bone marrow, PMID 23932714
- Rela interacts with Hmox1 (physical association; Hmox1 dna). chromatin immunoprecipitation assay, heart, PMID 19752329
- Rela interacts with Hspa1a (physical association; Hspa1a dna). chromatin immunoprecipitation assay, neuroblast, neuroblastoma cell line, PMID 24041570
- Rela interacts with Ido1 (physical association; Ido1 dna). chromatin immunoprecipitation assay, dendritic cell, PMID 21804557
- Rela interacts with Ifnb1 (physical association; Ifnb1 dna). electrophoretic mobility supershift assay, fibroblast, embryo, PMID 21209118; chromatin immunoprecipitation assay, macrophage, peritoneal macrophage, PMID 23857586
- Rela interacts with Ifnb1 (transcriptional regulation; Ifnb1 dna). chromatin immunoprecipitation assay, macrophage, bone marrow-derived macrophage, PMID 24656046
- Rela interacts with Il12b (physical association). chromatin immunoprecipitation assays, macrophage, bone marrow, PMID 15858576; chromatin immunoprecipitation assays, dendritic cell, bone marrow, PMID 15251981; chromatin immunoprecipitation assay, dendritic cell, bone marrow-derived dendritic cell, PMID 20221401
- Rela interacts with Il12b (physical association; Il12b dna). chromatin immunoprecipitation assays, macrophage, bone marrow, PMID 15858576; chromatin immunoprecipitation assays, dendritic cell, bone marrow, PMID 15251981; chromatin immunoprecipitation assay, dendritic cell, bone marrow-derived dendritic cell, PMID 20221401
- Rela interacts with Il1b (physical association; Il1b dna). chromatin immunoprecipitation assay, monocyte, ascites, PMID 22388040; chromatin immunoprecipitation assay, macrophage, bone marrow, PMID 23932714; chromatin immunoprecipitation assay, microglial cell, brain, PMID 25161822
- Rela interacts with Il23a (physical association; Il23a dna). chromatin immunoprecipitation assay, macrophage, bone marrow, PMID 21097874
- Rela interacts with Il23a (transcriptional regulation; Il23a dna). chromatin immunoprecipitation assays, macrophage, ascites, PMID 19592489
- Rela interacts with Il33 (physical association). anti bait coimmunoprecipitation, fibroblast, embryonic fibroblast cell line, PMID 21734074
- Rela interacts with Il6 (physical association; Il6 dna). chromatin immunoprecipitation assays, macrophage, ascites, PMID 19285436; unspecified method, PMID 11564778; chromatin immunoprecipitation assays, monocyte, PMID 15241416; chromatin immunoprecipitation assays, peritoneal macrophage, PMID 16413922; chromatin immunoprecipitation assay, dendritic cell, bone marrow-derived dendritic cell, PMID 20221401; chromatin immunoprecipitation assay, peritoneal macrophage, peritoneal cavity, PMID 20534538; chromatin immunoprecipitation assay, macrophage, peritoneal macrophage, PMID 21098092; chromatin immunoprecipitation assay, fibroblast, embryonic fibroblast cell line, PMID 21131967; chromatin immunoprecipitation assay, macrophage, peritoneal macrophage, PMID 24098117; chromatin immunoprecipitation assay, macrophage, peritoneal macrophage, PMID 23857586
- Rela interacts with Iqgap1 (physical association; Iqgap1 dna). chromatin immunoprecipitation assay, macrophage, bone marrow, PMID 23932714
- Rela interacts with Irf3 (physical association). gst pull down, PMID 16143103; affinity chromatography technology, PMID 16143103
- Rela interacts with Irg1 (physical association; Irg1 dna). chromatin immunoprecipitation assay, macrophage, bone marrow, PMID 23932714
- Rela interacts with Itch (physical association; Itch dna). chromatin immunoprecipitation assay, skeletal muscle myoblast, myoblast cell line, PMID 28298321
- Rela interacts with Kdm4a (physical association). coimmunoprecipitation, macrophage, bone marrow-derived macrophage, PMID 24656046
- Rela interacts with Lcn2 (physical association). electrophoretic mobility supershift assay, stromal cell, bone marrow cell line, PMID 16798734; electrophoretic mobility supershift assay, Sertoli cell, testis, PMID 16322095; chromatin immunoprecipitation assays, Sertoli cell, testis, PMID 16322095; unspecified method, PMID 16798734
- Rela interacts with Mir147 (physical association; Mir147 dna). chromatin immunoprecipitation assays, macrophage, ascites, PMID 19721002
- Rela interacts with Myc (physical association; Myc dna). chromatin immunoprecipitation assay, fibroblast, embryonic fibroblast cell line, PMID 21131967
- Rela interacts with Myd88 (physical association). electrophoretic mobility supershift assay, macrophage, ascites, PMID 20702415
- Rela interacts with Myd88 (transcriptional regulation). chromatin immunoprecipitation assay, macrophage, ascites, PMID 20702415
- Rela interacts with Nfkb1 (physical association). x-ray crystallography, PMID 11970949; coimmunoprecipitation, epithelial cell, embryonic cell line, PMID 15657065; two hybrid, PMID 9405619; x-ray crystallography, PMID 9450761; pull down, PMID 19887633; x-ray crystallography, PMID 11970948; x-ray crystallography, PMID 9865694; x-ray crystallography, PMID 7530332; anti bait coimmunoprecipitation, PMID 20740013; coimmunoprecipitation, PMID 16136188; unspecified method, PMID 9738011; pull down, PMID 21220295
- Rela interacts with Nfkbia (physical association). two hybrid, PMID 15102471; anti bait coimmunoprecipitation, PMID 18401342; coimmunoprecipitation, fibroblast, embryonic fibroblast cell line, PMID 19931640; affinity chromatography technology, PMID 20634424; affinity chromatography technology, PMID 21098220; affinity chromatography technology, PMID 16928772; affinity chromatography technology, PMID 16163708; anti bait coimmunoprecipitation, PMID 20634424; anti bait coimmunoprecipitation, PMID 20740013; anti bait coimmunoprecipitation, PMID 23850221
- Rela interacts with Ngf (physical association; Ngf dna). chromatin immunoprecipitation assay, fibroblast of lung, PMID 25296021
- Rela interacts with Nos2 (physical association; Nos2 dna). chromatin immunoprecipitation assays, macrophage, bone marrow, PMID 15858576; chromatin immunoprecipitation assays, macrophage, ascites, PMID 19662631; electrophoretic mobility supershift assay, mesangial cell, renal glomerulus, PMID 12138131; chromatin immunoprecipitation assay, macrophage, ascites, PMID 17720813; affinity chromatography technology, macrophage, ascites, PMID 17041221; chromatin immunoprecipitation assay, dendritic cell, PMID 15930494; chromatin immunoprecipitation assay, monocyte, ascites, PMID 22388040; chromatin immunoprecipitation assay, macrophage, peritoneal macrophage, PMID 24098117; chromatin immunoprecipitation assay, microglial cell, cerebral cortex, PMID 25690886; chromatin immunoprecipitation assay, microglial cell, brain, PMID 25858541
- Rela interacts with Pias3 (physical association). anti bait coimmunoprecipitation, T cell, hybridoma cell line, PMID 15155458
- Rela interacts with Ppargc1a (physical association). anti bait coimmunoprecipitation, myofibroblast cell, heart ventricle, PMID 20211864
- Rela interacts with Prkcz (phosphorylation reaction). protein kinase assay, PMID 21131967
- Rela interacts with Sele (physical association; Sele dna). chromatin immunoprecipitation assays, monocyte, PMID 15241416
- Rela interacts with Tbx21 (physical association). anti bait coimmunoprecipitation, T-helper 1 cell, PMID 16275766
- Rela interacts with Thrb (physical association; Thrb dna). chromatin immunoprecipitation assays, dendritic cell, PMID 20018842
- Rela interacts with Tmem2 (physical association; Tmem2 dna). chromatin immunoprecipitation assay, macrophage, bone marrow, PMID 23932714
- Rela interacts with Tnf (physical association; Tnf dna). chromatin immunoprecipitation assays, macrophage, ascites, PMID 19285436; affinity chromatography technology, macrophage, ascites, PMID 19285436; chromatin immunoprecipitation assays, macrophage, ascites, PMID 19662631; chromatin immunoprecipitation assays, embryonic fibroblast cell line, PMID 17785847; chromatin immunoprecipitation assays, peritoneal macrophage, PMID 16413922; chromatin immunoprecipitation assay, dendritic cell, bone marrow-derived dendritic cell, PMID 20221401; chromatin immunoprecipitation assay, peritoneal macrophage, peritoneal cavity, PMID 20534538; chromatin immunoprecipitation assay, macrophage, peritoneal macrophage, PMID 21098092; chromatin immunoprecipitation assay, fibroblast, embryonic fibroblast cell line, PMID 21131967; chromatin immunoprecipitation assay, macrophage, ascites, PMID 21725320; chromatin immunoprecipitation assay, enterocyte, small intestine, PMID 21825016; chromatin immunoprecipitation assay, monocyte, ascites, PMID 22388040; chromatin immunoprecipitation assay, mast cell, liver, PMID 18772140; chromatin immunoprecipitation assay, macrophage, peritoneal macrophage, PMID 23857586; chromatin immunoprecipitation assay, microglial cell, brain, PMID 25161822; chromatin immunoprecipitation assay, macrophage, peritoneal macrophage, PMID 25548221; chromatin immunoprecipitation assay, microglial cell, cerebral cortex, PMID 25690886
- Rela interacts with Tnf (physical association; Tnf rna). chromatin immunoprecipitation assays, macrophage, ascites, PMID 19285436; affinity chromatography technology, macrophage, ascites, PMID 19285436; chromatin immunoprecipitation assays, macrophage, ascites, PMID 19662631; chromatin immunoprecipitation assays, embryonic fibroblast cell line, PMID 17785847; chromatin immunoprecipitation assays, peritoneal macrophage, PMID 16413922; chromatin immunoprecipitation assay, dendritic cell, bone marrow-derived dendritic cell, PMID 20221401; chromatin immunoprecipitation assay, peritoneal macrophage, peritoneal cavity, PMID 20534538; chromatin immunoprecipitation assay, macrophage, peritoneal macrophage, PMID 21098092; chromatin immunoprecipitation assay, fibroblast, embryonic fibroblast cell line, PMID 21131967; chromatin immunoprecipitation assay, macrophage, ascites, PMID 21725320; chromatin immunoprecipitation assay, enterocyte, small intestine, PMID 21825016; chromatin immunoprecipitation assay, monocyte, ascites, PMID 22388040; chromatin immunoprecipitation assay, mast cell, liver, PMID 18772140; chromatin immunoprecipitation assay, macrophage, peritoneal macrophage, PMID 23857586; chromatin immunoprecipitation assay, microglial cell, brain, PMID 25161822; chromatin immunoprecipitation assay, macrophage, peritoneal macrophage, PMID 25548221; chromatin immunoprecipitation assay, microglial cell, cerebral cortex, PMID 25690886
- Rela interacts with Tnfaip3 (physical association; Tnfaip3 dna). chromatin immunoprecipitation assay, monocyte, bone marrow, PMID 21343618; chromatin immunoprecipitation assay, macrophage, ascites, PMID 24023826
- Rela interacts with Tnfrsf4 (physical association; Tnfrsf4 dna). electrophoretic mobility supershift assay, T cell, T-cell lymphoma cell, PMID 17641042
- Rela interacts with Trp53 (physical association). anti bait coimmunoprecipitation, neostriatum, PMID 21887328
- Rela interacts with Wee1 (physical association; Wee1 dna). chromatin immunoprecipitation assay, macrophage, bone marrow, PMID 23932714
- Rela physically interacts with Ccl5 (physical interaction; Ccl5 dna). chromatin immunoprecipitation assays, fibroblast, fibroblast cell line, PMID 16931600; chromatin immunoprecipitation assays, fibroblast, fibroblast cell line, PMID 15536134
- Rela physically interacts with Ccnd1 (physical interaction; Ccnd1 dna). chromatin immunoprecipitation assays, T cell, thymocyte, PMID 16498412
- Rela physically interacts with Chuk (physical interaction). coimmunoprecipitation, fibroblast, embryonic fibroblast cell line, PMID 14636585
- Rela physically interacts with Cxcl10 (physical interaction; Cxcl10 dna). chromatin immunoprecipitation assays, embryonic fibroblast cell line, PMID 15226358
- Rela physically interacts with Cxcl2 (physical interaction; Cxcl2 dna). chromatin immunoprecipitation assays, embryonic fibroblast cell line, PMID 16166627; chromatin immunoprecipitation assays, embryonic fibroblast cell line, PMID 15226358
- Rela physically interacts with Hes1 (physical interaction; Hes1 dna). chromatin immunoprecipitation assays, fibroblast, fibroblast cell line, PMID 15536134
- Rela physically interacts with Hspa4 (physical interaction). coimmunoprecipitation, brain, PMID 17473852
- Rela physically interacts with Icam1 (physical interaction; Icam1 dna). chromatin immunoprecipitation assays, epithelial cell, embryonic cell line, PMID 15657065
- Rela physically interacts with Il12a (physical interaction; Il12a dna). chromatin immunoprecipitation assays, macrophage, bone marrow, PMID 17982049
- Rela physically interacts with Il12b (physical interaction; Il12b dna). chromatin immunoprecipitation assays, macrophage, bone marrow, PMID 17982049
- Rela physically interacts with Il17ra (physical interaction; Il17ra dna). chromatin immunoprecipitation assays, T cell, thymocyte, PMID 16498412
- Rela physically interacts with Il1b (physical interaction; Il1b dna). chromatin immunoprecipitation assays, macrophage, bone marrow, PMID 18566416
- Rela physically interacts with Il23a (physical interaction; Il23a dna). electrophoretic mobility supershift assay, macrophage, ascites, PMID 17182554; chromatin immunoprecipitation assays, macrophage, bone marrow, PMID 17982049
- Rela physically interacts with Il6 (physical interaction; Il6 dna). chromatin immunoprecipitation assays, fibroblast, embryonic fibroblast cell line, PMID 16166627; chromatin immunoprecipitation assays, fibroblast, fibroblast cell line, PMID 16931600; chromatin immunoprecipitation assays, fibroblast, fibroblast cell line, PMID 15536134; chromatin immunoprecipitation assays, macrophage, ascites, PMID 15241416; chromatin immunoprecipitation assays, macrophage, bone marrow, PMID 17982049
- Rela physically interacts with Il9 (physical interaction; Il9 dna). electrophoretic mobility supershift assay, mast cell, bone marrow, PMID 11254693
- Rela physically interacts with Irf1 (physical interaction). two hybrid, PMID 11399519; coimmunoprecipitation, macrophage, ascites, PMID 10356322
- Rela physically interacts with Nfkb2 (physical interaction). coimmunoprecipitation, T cell, thymocyte, PMID 16498412; two hybrid, PMID 9405619; coimmunoprecipitation, embryonic fibroblast cell line, PMID 18550535; two hybrid, PMID 20211142; coimmunoprecipitation, PMID 16136188
- Rela physically interacts with Nfkbia (physical interaction). chromatin immunoprecipitation assays, fibroblast, embryonic fibroblast cell line, PMID 16166627; chromatin immunoprecipitation assays, dendritic cell, bone marrow, PMID 15470505; chromatin immunoprecipitation assays, macrophage, ascites, PMID 18276832
- Rela physically interacts with Nfkbia (physical interaction). coimmunoprecipitation, fibroblast, embryonic fibroblast cell line, PMID 10801847; coimmunoprecipitation, lymphocyte, bone marrow cell line, PMID 10400699; coimmunoprecipitation, epithelial cell, skin, PMID 16163708; two hybrid, PMID 9405619; coimmunoprecipitation, T cell, spleen, PMID 16226509
- Rela physically interacts with Nfkbib (physical interaction). x-ray crystallography, PMID 12686541; coimmunoprecipitation, pre-B cell, pre-B-lymphocyte, PMID 9135156; two hybrid, PMID 9405619; coimmunoprecipitation, T cell, spleen, PMID 16226509; coimmunoprecipitation, PMID 8816457
- Rela physically interacts with Nfkbie (physical interaction). two hybrid, PMID 9405619
- Rela physically interacts with Psme2 (physical interaction; Psme2 dna). electrophoretic mobility supershift assay, dendritic cell, spleen, PMID 15944286
- Rela physically interacts with Rag1 (physical interaction; Rag1 dna). chromatin immunoprecipitation assays, immature B cell, bone marrow, PMID 15845455
- Rela physically interacts with Rag2 (physical interaction; Rag2 dna). chromatin immunoprecipitation assays, immature B cell, bone marrow, PMID 15845455
- Rela physically interacts with Relb (physical interaction). coimmunoprecipitation, T cell, T-cell lymphoma cell, PMID 12657634
- Rela physically interacts with Sele (physical interaction; Sele dna). chromatin immunoprecipitation assays, macrophage, ascites, PMID 15241416
- Rela physically interacts with Socs1 (physical interaction). coimmunoprecipitation, monocyte, spleen, PMID 14690596
- Rela physically interacts with Tnfaip3 (physical interaction). chromatin immunoprecipitation assays, fibroblast, fibroblast cell line, PMID 16931600
- Rela physically interacts with Trem1 (physical interaction; Rela as Transcriptional Activator; Trem1 dna). chromatin immunoprecipitation assays, macrophage, hematopoietic system, PMID 17634956
- Tnfaip3 interacts with Rela (transcriptional regulation; Tnfaip3 dna). chromatin immunoprecipitation assay, macrophage, ascites, PMID 24023826
- Zfp64 interacts with Rela (physical association). coimmunoprecipitation, peritoneal macrophage, PMID 23857586